Hyperlysinemia II or Saccharopinuria (SMP0000528, PW000504)

Organism: Homo sapiens
Category: Metabolite Pathway / Disease

Summary
Saccharopinuria (also known as: saccharopinemia, saccharopine dehydrogenase deficiency, and alpha-aminoadipic semialdehyde synthase deficiency, hyperlysinemia type II) is an autosomal recessive disease characterized by high concentrations of saccharopine in the plasma and urine.It is caused by the deficiency of the enzyme alpha-aminoadipic semialdehyde synthase (AASS). AASS contains a lysine ketoglutarate reductase (LKR) domain which catalyzes the conversion of lysine to saccharopine, and a saccharapine dehydrogenase (SDH) domain which catalyzes the conversion of saccharopine to alpha-aminoadipic semialdehyde. Hyperlysinemia type II is categorized by the loss in SDH activity but the preservation of significant amounts of LKR activity. This leads to the accumulation of saccharopine. The loss of both enyzmatic functions is categorized as hyperlysinemia type I.

Reactions
1. Transport: L-Lysine [Extracellular Space] => L-Lysine [Cytoplasm]; transporter: Low affinity cationic amino acid transporter 2 (SLC7A2)
2. Transport: L-Lysine [Cytoplasm] => L-Lysine [Mitochondrion]; transporter: Mitochondrial ornithine transporter 2 (SLC25A2)
3. L-Lysine + Oxoglutaric acid + NADPH => Saccharopine + Water + NADP; catalysed by Alpha-aminoadipic semialdehyde synthase, mitochondrial (AASS); in Mitochondrion
4. NAD + Saccharopine + Water => L-Glutamic acid + Allysine + NADH; catalysed by Alpha-aminoadipic semialdehyde synthase, mitochondrial (AASS); in Mitochondrion
5. Transport: Allysine [Mitochondrion] => Allysine [Cytoplasm]
6. NAD + Water + Allysine => Aminoadipic acid + NADH; catalysed by Alpha-aminoadipic semialdehyde dehydrogenase (ALDH7A1); in Mitochondrion
7. Oxoglutaric acid + Aminoadipic acid <=> L-Glutamic acid + Oxoadipic acid; catalysed by Kynurenine/alpha-aminoadipate aminotransferase, mitochondrial (AADAT); in Mitochondrion
8. Coenzyme A + Oxoadipic acid => Carbon dioxide + Glutaryl-CoA; catalysed by Oxoglutarate dehydrogenase complex (DLST, DLD, DHTKD1); EC 1.2.4.2; in Mitochondrion
9. electron-transfer flavoprotein + Glutaryl-CoA => Carbon dioxide + Reduced electron-transfer flavoprotein + Crotonoyl-CoA; catalysed by Glutaryl-CoA dehydrogenase, mitochondrial (GCDH); EC 1.3.8.6; in Mitochondrion
10. Oxygen + L-Pipecolic acid => (S)-2,3,4,5-Tetrahydropiperidine-2-carboxylate + Hydrogen peroxide; catalysed by Peroxisomal sarcosine oxidase (PIPOX); in Peroxisome
11. Water + (S)-2,3,4,5-Tetrahydropiperidine-2-carboxylate <=> Allysine; spontaneous
12. 3-Hydroxybutyryl-CoA <=> Water + Crotonoyl-CoA; catalysed by Enoyl-CoA hydratase, mitochondrial (ECHS1); EC 4.2.1.17; in Mitochondrion
13. NAD + 3-Hydroxybutyryl-CoA => Acetoacetyl-CoA + Hydrogen Ion + NADH; catalysed by Hydroxyacyl-coenzyme A dehydrogenase, mitochondrial (HADH); EC 1.1.1.35; in Mitochondrion
14. 2 Acetyl-CoA <=> Acetoacetyl-CoA + Coenzyme A; catalysed by Acetyl-CoA acetyltransferase, mitochondrial (ACAT1); EC 2.3.1.9; in Mitochondrion

Linked pathways
Citric Acid Cycle (SMP0000057) via Acetyl-CoA; Biotin Metabolism (SMP0000066) via L-Lysine

Proteins
Enoyl-CoA hydratase, mitochondrial (ECHS1, P30084); Alpha-aminoadipic semialdehyde dehydrogenase (ALDH7A1, P49419); Acetyl-CoA acetyltransferase, mitochondrial (ACAT1, P24752); Peroxisomal sarcosine oxidase (PIPOX, Q9P0Z9); Hydroxyacyl-coenzyme A dehydrogenase, mitochondrial (HADH, Q16836); Kynurenine/alpha-aminoadipate aminotransferase, mitochondrial (AADAT, Q8N5Z0); Alpha-aminoadipic semialdehyde synthase, mitochondrial (AASS, Q9UDR5); Dihydrolipoyllysine-residue succinyltransferase component of 2-oxoglutarate dehydrogenase complex, mitochondrial (DLST, P36957); Mitochondrial ornithine transporter 2 (SLC25A2, Q9BXI2); Low affinity cationic amino acid transporter 2 (SLC7A2, P52569); Probable 2-oxoglutarate dehydrogenase E1 component DHKTD1, mitochondrial (DHTKD1, Q96HY7); Dihydrolipoyl dehydrogenase, mitochondrial (DLD, P09622); Glutaryl-CoA dehydrogenase, mitochondrial (GCDH, Q92947)

Metabolites
(S)-2,3,4,5-Tetrahydropiperidine-2-carboxylate; 3-Hydroxybutyryl-CoA; Acetoacetyl-CoA; Acetyl-CoA; Allysine; Aminoadipic acid; Carbon dioxide; Coenzyme A; Crotonoyl-CoA; Glutaryl-CoA; Hydrogen Ion; Hydrogen peroxide; L-Glutamic acid; L-Lysine; L-Pipecolic acid; NAD; NADH; NADP; NADPH; Oxoadipic acid; Oxoglutaric acid; Oxygen; Reduced electron-transfer flavoprotein; Saccharopine; Water; electron-transfer flavoprotein

References
PMID 9590025, PMID 10775527, PMID 12853948, PMID 463877, PMID 20207735, PMID 17068770, PMID 8088832, PMID 12126930, PMID 14702039